Relations of Homo sapiens RBMY1F in Comparative Toxicogenomics Database, through Pathway Commons

RBMY1F is affected by arsenite(3-) [PMID 23974009]; benzo[a]pyrene [PMID 27901495].